# NF2
Type: protein
Organism: Homo sapiens
Identifier: P35240
Protein name: Merlin

Targets:
- NF2 up-regulates LATS1 by binding. PMID 24012335
- NF2 up-regulates the activity of LATS1/2 (protein family) by binding. PMID 33058421
- NF2 up-regulates LATS2 by binding. PMID 24012335
- NF2 up-regulates the activity of STK3 by binding. PMID 27402866
- NF2 up-regulates the activity of STK3/4 (protein family) by binding. PMID 27402866
- NF2 up-regulates the activity of STK4 by binding. PMID 27402866